MNXR182425: Glycerol-3-phosphate dehydrogenase

Reaction: demethylphylloquinol (MNXM11334) + dihydroxyacetone phosphate (MNXM77) = demethylphylloquinone (MNXM35431) + sn-glycerol 3-phosphate (MNXM66)
Mass and charge balanced.
Compounds:
- demethylphylloquinol (MNXM11334; chebi:87844), C30H46O2, charge 0, SMILES C/C(=C\CC1=CC(O)=C2C=CC=CC2=C1O)CCC[C@H](C)CCC[C@H](C)CCCC(C)C
- dihydroxyacetone phosphate (MNXM77; chebi:57642), C3H5O6P, charge -2, SMILES O=C(CO)COP(=O)([O-])[O-]
- demethylphylloquinone (MNXM35431; chebi:31087), C30H44O2, charge 0, SMILES C/C(=C\CC1=CC(=O)C2=C(C=CC=C2)C1=O)CCC[C@H](C)CCC[C@H](C)CCCC(C)C
- sn-glycerol 3-phosphate (MNXM66; chebi:57597), C3H7O6P, charge -2, SMILES O=P([O-])([O-])OC[C@H](O)CO
EC numbers: 1.1.5.3 (glycerol-3-phosphate dehydrogenase)

The same reaction in each source database:
- ModelSEED rxn37632 (Glycerol-3-phosphate dehydrogenase; RXN-9927.c.plantexp.CPD-12830_CPD-6947): Glycerol-3-phosphate + Demethylphylloquinone = Glycerone-phosphate + 3-phytyl-1,4-naphtoquinol
- ModelSEED rxn37636 (Glycerol-3-phosphate dehydrogenase; RXN-9927.w.plantexp.CPD-12830_CPD-6947): Glycerol-3-phosphate + Demethylphylloquinone = Glycerone-phosphate + 3-phytyl-1,4-naphtoquinol
